A biosynthetic gene cluster
Organism: Penicillium janthinellum (NCBI taxon 5079)
Biosynthetic class: terpene
Locus: KF280651.1
Annotation: completeness unknown, quality questionable.

Genes, in cluster order
- AGZ20483.1 (2365 aa, + strand): putative LipA NB-ARC domain protein
- AGZ20481.1 (658 aa, - strand): putative transcription factor NggI
- AGZ20482.1 (501 aa, + strand): putative RING finger domain protein
- AGZ20484.1 (203 aa, + strand): putative 60s ribosomal protein L15
- AGZ20485.1 (1218 aa, + strand): putative ubiquitin protein ligase
- AGZ20486.1 (804 aa, + strand): putative beta-glucosidase
- janG (AGZ20472.2; 364 aa, - strand): geranylgeranyl diphosphate synthase. predicted role: biosynthetic; domains fung_ggpps, fung_ggpps2
- janA (AGZ20473.1; 349 aa, - strand): putative integral membrane protein
- janM (AGZ20480.1; 475 aa, - strand): FAD-dependent monooxygenase. predicted role: other
- janB (AGZ20474.1; 243 aa, - strand): putative integral membrane protein
- janC (AGZ20475.1; 327 aa, + strand): prenyl transferase. predicted role: biosynthetic; domains fung_ggpps2
- janP (AGZ20476.1; 515 aa, - strand): cytochrome P450 monooxygenase. predicted role: biosynthetic, additional; domains p450
- AGZ20477.1 (566 aa, + strand): putative cytochrome P450 monooxygenase. predicted role: biosynthetic, additional; domains p450
- janQ (AGZ20487.1; 501 aa, - strand): cytochrome P450 monooxygenase. predicted role: biosynthetic, additional; domains p450
- janD (AGZ20478.1; 438 aa, - strand): aromatic prenyl transferase. predicted role: biosynthetic; domains dmat
- janO (AGZ20488.1; 449 aa, + strand): putative FAD-binding oxidoreductase. predicted role: biosynthetic, additional
- AGZ20489.1 (281 aa, - strand): hypothetical protein
- AGZ20490.1 (348 aa, + strand): hypothetical protein. predicted role: biosynthetic, additional; domains ADH_N, ADH_zinc_N
- AGZ20479.1 (272 aa, + strand): hypothetical protein
- AGZ20491.1 (722 aa, - strand): hypothetical protein
- AGZ20492.1 (460 aa, + strand): hypothetical protein
- AGZ20493.1 (805 aa, - strand): hypothetical protein

References: PMID 26213965, PMID 27632559, doi:10.1016/j.tet.2006.10.050

This cluster makes shearinine D (MIBiG BGC0001776).

Compounds
- shearinine D: C37H45NO6, 599.3247 Da; SMILES C[C@]12CC[C@]34C(=CC(=O)[C@H](O3)C(O4)(C)C)[C@@]1(CC[C@@H]5[C@@]2(C6=C(C5)C7=CC8=C(C=C7N6)C9=CC(OC([C@H]9[C@@H]8O)(C)C)(C)C)C)O; bioactivity: inhibitor at 150.0 nanomolar; structure evidence: NMR [doi:10.1016/j.tet.2006.10.050]; Mass spectrometry [doi:10.1016/j.tet.2006.10.050]; database ids npatlas:NPA02287, pubchem:16104602